MNXR189470: catalase peroxidase

Reaction: AH2 + H2O2 = A + 2 H2O
Not balanced or not checked.
EC numbers: 1.11.1.21 (catalase peroxidase)

The same reaction in each source database:
- Rhea 30275: AH2 + H2O2 = A + 2 H2O
